Topotecan (part 7 of 10)
Rattus norvegicus, Comparative Toxicogenomics Database, MeSH D019772

- [Oxaliplatin co-treated with Topotecan] results in increased expression of NPY mRNA (PMID 25729387)
- [Oxaliplatin co-treated with Topotecan] results in increased expression of NQO2 mRNA (PMID 25729387)
- [Oxaliplatin co-treated with Topotecan] results in increased expression of NR1D2 mRNA (PMID 25729387)
- [Oxaliplatin co-treated with Topotecan] results in increased expression of NR1H3 mRNA (PMID 25729387)
- [Oxaliplatin co-treated with Topotecan] results in decreased expression of NR2C1 mRNA (PMID 25729387)
- [Oxaliplatin co-treated with Topotecan] results in decreased expression of NR3C1 mRNA (PMID 25729387)
- [Oxaliplatin co-treated with Topotecan] results in increased expression of NR4A1 mRNA (PMID 25729387)
- [Oxaliplatin co-treated with Topotecan] results in increased expression of NREP mRNA (PMID 25729387)
- [Oxaliplatin co-treated with Topotecan] results in decreased expression of NRF1 mRNA (PMID 25729387)
- [Oxaliplatin co-treated with Topotecan] results in decreased expression of NRG1 mRNA (PMID 25729387)
- [Oxaliplatin co-treated with Topotecan] results in increased expression of NRGN mRNA (PMID 25729387)
- [Oxaliplatin co-treated with Topotecan] results in decreased expression of NRIP1 mRNA (PMID 25729387)
- [Oxaliplatin co-treated with Topotecan] results in decreased expression of NRP1 mRNA (PMID 25729387)
- [Oxaliplatin co-treated with Topotecan] results in increased expression of NRTN mRNA (PMID 25729387)
- [Oxaliplatin co-treated with Topotecan] results in decreased expression of NSD1 mRNA (PMID 25729387)
- [Oxaliplatin co-treated with Topotecan] results in decreased expression of NSD2 mRNA (PMID 25729387)
- [Oxaliplatin co-treated with Topotecan] results in decreased expression of NSD3 mRNA (PMID 25729387)
- [Oxaliplatin co-treated with Topotecan] results in decreased expression of NSF mRNA (PMID 25729387)
- [Oxaliplatin co-treated with Topotecan] results in increased expression of NSG1 mRNA (PMID 25729387)
- [Oxaliplatin co-treated with Topotecan] results in decreased expression of NSMCE2 mRNA (PMID 25729387)
- [Oxaliplatin co-treated with Topotecan] results in decreased expression of NSMCE3 mRNA (PMID 25729387)
- [Oxaliplatin co-treated with Topotecan] results in decreased expression of NSMCE4A mRNA (PMID 25729387)
- [Oxaliplatin co-treated with Topotecan] results in decreased expression of NT5DC1 mRNA (PMID 25729387)
- [Oxaliplatin co-treated with Topotecan] results in decreased expression of NT5DC2 mRNA (PMID 25729387)
- [Oxaliplatin co-treated with Topotecan] results in increased expression of NUAK2 mRNA (PMID 25729387)
- [Oxaliplatin co-treated with Topotecan] results in increased expression of NUBP2 mRNA (PMID 25729387)
- [Oxaliplatin co-treated with Topotecan] results in decreased expression of NUCKS1 mRNA (PMID 25729387)
- [Oxaliplatin co-treated with Topotecan] results in decreased expression of NUDCD2 mRNA (PMID 25729387)
- [Oxaliplatin co-treated with Topotecan] results in decreased expression of NUDT2 mRNA (PMID 25729387)
- [Oxaliplatin co-treated with Topotecan] results in decreased expression of NUDT21 mRNA (PMID 25729387)
- [Oxaliplatin co-treated with Topotecan] results in decreased expression of NUDT5 mRNA (PMID 25729387)
- [Oxaliplatin co-treated with Topotecan] results in decreased expression of NUF2 mRNA (PMID 25729387)
- [Oxaliplatin co-treated with Topotecan] results in decreased expression of NUMB mRNA (PMID 25729387)
- [Oxaliplatin co-treated with Topotecan] results in decreased expression of NUP133 mRNA (PMID 25729387)
- [Oxaliplatin co-treated with Topotecan] results in decreased expression of NUP155 mRNA (PMID 25729387)
- [Oxaliplatin co-treated with Topotecan] results in decreased expression of NUP160 mRNA (PMID 25729387)
- [Oxaliplatin co-treated with Topotecan] results in decreased expression of NUP210 mRNA (PMID 25729387)
- [Oxaliplatin co-treated with Topotecan] results in decreased expression of NUP35 mRNA (PMID 25729387)
- [Oxaliplatin co-treated with Topotecan] results in decreased expression of NUP37 mRNA (PMID 25729387)
- [Oxaliplatin co-treated with Topotecan] results in decreased expression of NUP43 mRNA (PMID 25729387)
- [Oxaliplatin co-treated with Topotecan] results in decreased expression of NUP50 mRNA (PMID 25729387)
- [Oxaliplatin co-treated with Topotecan] results in decreased expression of NUP58 mRNA (PMID 25729387)
- [Oxaliplatin co-treated with Topotecan] results in increased expression of NUP62CL mRNA (PMID 25729387)
- [Oxaliplatin co-treated with Topotecan] results in decreased expression of NUP85 mRNA (PMID 25729387)
- [Oxaliplatin co-treated with Topotecan] results in decreased expression of NUP93 mRNA (PMID 25729387)
- [Oxaliplatin co-treated with Topotecan] results in decreased expression of NUPR2 mRNA (PMID 25729387)
- [Oxaliplatin co-treated with Topotecan] results in decreased expression of NUSAP1 mRNA (PMID 25729387)
- [Oxaliplatin co-treated with Topotecan] results in increased expression of NXN mRNA (PMID 25729387)
- [Oxaliplatin co-treated with Topotecan] results in decreased expression of NXPE3 mRNA (PMID 25729387)
- [Oxaliplatin co-treated with Topotecan] results in decreased expression of NXT1 mRNA (PMID 25729387)
- [Oxaliplatin co-treated with Topotecan] results in decreased expression of NXT2 mRNA (PMID 25729387)
- [Oxaliplatin co-treated with Topotecan] results in increased expression of OAS1A mRNA (PMID 25729387)
- [Oxaliplatin co-treated with Topotecan] results in increased expression of OASL mRNA (PMID 25729387)
- [Oxaliplatin co-treated with Topotecan] results in decreased expression of ODF2 mRNA (PMID 25729387)
- [Oxaliplatin co-treated with Topotecan] results in decreased expression of ODF2L mRNA (PMID 25729387)
- [Oxaliplatin co-treated with Topotecan] results in decreased expression of OGG1 mRNA (PMID 25729387)
- [Oxaliplatin co-treated with Topotecan] results in increased expression of OGN mRNA (PMID 25729387)
- [Oxaliplatin co-treated with Topotecan] results in decreased expression of OLA1 mRNA (PMID 25729387)
- [Oxaliplatin co-treated with Topotecan] results in decreased expression of OLFM1 mRNA (PMID 25729387)
- [Oxaliplatin co-treated with Topotecan] results in increased expression of OLFML2B mRNA (PMID 25729387)
- [Oxaliplatin co-treated with Topotecan] results in increased expression of OLFML3 mRNA (PMID 25729387)
- [Oxaliplatin co-treated with Topotecan] results in increased expression of OMD mRNA (PMID 25729387)
- [Oxaliplatin co-treated with Topotecan] results in increased expression of OPN3 mRNA (PMID 25729387)
- [Oxaliplatin co-treated with Topotecan] results in decreased expression of OPTN mRNA (PMID 25729387)
- [Oxaliplatin co-treated with Topotecan] results in decreased expression of ORC1 mRNA (PMID 25729387)
- [Oxaliplatin co-treated with Topotecan] results in decreased expression of ORC3 mRNA (PMID 25729387)
- [Oxaliplatin co-treated with Topotecan] results in decreased expression of ORC5 mRNA (PMID 25729387)
- [Oxaliplatin co-treated with Topotecan] results in decreased expression of ORC6 mRNA (PMID 25729387)
- [Oxaliplatin co-treated with Topotecan] results in increased expression of OSBPL5 mRNA (PMID 25729387)
- [Oxaliplatin co-treated with Topotecan] results in decreased expression of OSBPL8 mRNA (PMID 25729387)
- [Oxaliplatin co-treated with Topotecan] results in decreased expression of OSGIN2 mRNA (PMID 25729387)
- [Oxaliplatin co-treated with Topotecan] results in decreased expression of OTUB2 mRNA (PMID 25729387)
- [Topotecan co-treated with Oxaliplatin] results in decreased expression of OTUB2 mRNA (PMID 25729387)
- [Oxaliplatin co-treated with Topotecan] results in decreased expression of OXCT1 mRNA (PMID 25729387)
- [Oxaliplatin co-treated with Topotecan] results in increased expression of P2RX1 mRNA (PMID 25729387)
- [Oxaliplatin co-treated with Topotecan] results in increased expression of P2RY10 mRNA (PMID 25729387)
- [Oxaliplatin co-treated with Topotecan] results in increased expression of P2RY12 mRNA (PMID 25729387)
- [Oxaliplatin co-treated with Topotecan] results in increased expression of P2RY14 mRNA (PMID 25729387)
- [Oxaliplatin co-treated with Topotecan] results in increased expression of P3H1 mRNA (PMID 25729387)
- [Oxaliplatin co-treated with Topotecan] results in increased expression of P3H3 mRNA (PMID 25729387)
- [Oxaliplatin co-treated with Topotecan] results in increased expression of P3H4 mRNA (PMID 25729387)
- [Oxaliplatin co-treated with Topotecan] results in increased expression of P4HA1 mRNA (PMID 25729387)
- [Oxaliplatin co-treated with Topotecan] results in increased expression of P4HA2 mRNA (PMID 25729387)
- [Oxaliplatin co-treated with Topotecan] results in decreased expression of P4HA3 mRNA (PMID 25729387)
- [Oxaliplatin co-treated with Topotecan] results in decreased expression of PA2G4 mRNA (PMID 25729387)
- [Oxaliplatin co-treated with Topotecan] results in decreased expression of PABIR2 mRNA (PMID 25729387)
- [Oxaliplatin co-treated with Topotecan] results in decreased expression of PABPC4 mRNA (PMID 25729387)
- [Oxaliplatin co-treated with Topotecan] results in increased expression of PACRG mRNA (PMID 25729387)
- [Oxaliplatin co-treated with Topotecan] results in decreased expression of PACSIN2 mRNA (PMID 25729387)
- [Oxaliplatin co-treated with Topotecan] results in increased expression of PADI4 mRNA (PMID 25729387)
- [Oxaliplatin co-treated with Topotecan] results in decreased expression of PAICS mRNA (PMID 25729387)
- [Oxaliplatin co-treated with Topotecan] results in decreased expression of PAK1IP1 mRNA (PMID 25729387)
- [Oxaliplatin co-treated with Topotecan] results in decreased expression of PAK2 mRNA (PMID 25729387)
- [Oxaliplatin co-treated with Topotecan] results in increased expression of PALMD mRNA (PMID 25729387)
- [Oxaliplatin co-treated with Topotecan] results in increased expression of PAM mRNA (PMID 25729387)
- [Oxaliplatin co-treated with Topotecan] results in decreased expression of PAN2 mRNA (PMID 25729387)
- [Oxaliplatin co-treated with Topotecan] results in decreased expression of PAN3 mRNA (PMID 25729387)
- [Oxaliplatin co-treated with Topotecan] results in increased expression of PANX1 mRNA (PMID 25729387)
- [Oxaliplatin co-treated with Topotecan] results in increased expression of PANX3 mRNA (PMID 25729387)
- [Oxaliplatin co-treated with Topotecan] results in decreased expression of PARG mRNA (PMID 25729387)
- [Oxaliplatin co-treated with Topotecan] results in decreased expression of PARP1 mRNA (PMID 25729387)
- [Oxaliplatin co-treated with Topotecan] results in increased expression of PARP12 mRNA (PMID 25729387)
- [Oxaliplatin co-treated with Topotecan] results in increased expression of PARP14 mRNA (PMID 25729387)
- [Oxaliplatin co-treated with Topotecan] results in decreased expression of PARP2 mRNA (PMID 25729387)
- [Oxaliplatin co-treated with Topotecan] results in decreased expression of PARP8 mRNA (PMID 25729387)
- [Oxaliplatin co-treated with Topotecan] results in increased expression of PARP9 mRNA (PMID 25729387)
- [Oxaliplatin co-treated with Topotecan] results in decreased expression of PARPBP mRNA (PMID 25729387)
- [Oxaliplatin co-treated with Topotecan] results in increased expression of PARVA mRNA (PMID 25729387)
- [Oxaliplatin co-treated with Topotecan] results in decreased expression of PASK mRNA (PMID 25729387)
- [Oxaliplatin co-treated with Topotecan] results in increased expression of PAWR mRNA (PMID 25729387)
- [Oxaliplatin co-treated with Topotecan] results in decreased expression of PAXIP1 mRNA (PMID 25729387)
- [Oxaliplatin co-treated with Topotecan] results in decreased expression of PBDC1 mRNA (PMID 25729387)
- [Oxaliplatin co-treated with Topotecan] results in decreased expression of PBK mRNA (PMID 25729387)
- [Oxaliplatin co-treated with Topotecan] results in decreased expression of PBRM1 mRNA (PMID 25729387)
- [Oxaliplatin co-treated with Topotecan] results in decreased expression of PBX3 mRNA (PMID 25729387)
- [Oxaliplatin co-treated with Topotecan] results in decreased expression of PCCA mRNA (PMID 25729387)
- [Oxaliplatin co-treated with Topotecan] results in decreased expression of PCDH7 mRNA (PMID 25729387)
- [Oxaliplatin co-treated with Topotecan] results in decreased expression of PCGF1 mRNA (PMID 25729387)
- [Oxaliplatin co-treated with Topotecan] results in decreased expression of PCK2 mRNA (PMID 25729387)
- [Oxaliplatin co-treated with Topotecan] results in decreased expression of PCLAF mRNA (PMID 25729387)
- [Oxaliplatin co-treated with Topotecan] results in decreased expression of PCM1 mRNA (PMID 25729387)
- [Oxaliplatin co-treated with Topotecan] results in increased expression of PCOLCE mRNA (PMID 25729387)
- [Oxaliplatin co-treated with Topotecan] results in decreased expression of PCTP mRNA (PMID 25729387)
- [Oxaliplatin co-treated with Topotecan] results in decreased expression of PCYT1A mRNA (PMID 25729387)
- [Oxaliplatin co-treated with Topotecan] results in decreased expression of PDCD4 mRNA (PMID 25729387)
- [Oxaliplatin co-treated with Topotecan] results in increased expression of PDE2A mRNA (PMID 25729387)
- [Oxaliplatin co-treated with Topotecan] results in increased expression of PDE6H mRNA (PMID 25729387)
- [Oxaliplatin co-treated with Topotecan] results in increased expression of PDGFA mRNA (PMID 25729387)
- [Oxaliplatin co-treated with Topotecan] results in increased expression of PDGFRB mRNA (PMID 25729387)
- [Oxaliplatin co-treated with Topotecan] results in increased expression of PDGFRL mRNA (PMID 25729387)
- [Oxaliplatin co-treated with Topotecan] results in increased expression of PDK4 mRNA (PMID 25729387)
- [Oxaliplatin co-treated with Topotecan] results in increased expression of PDLIM1 mRNA (PMID 25729387)
- [Oxaliplatin co-treated with Topotecan] results in increased expression of PDLIM7 mRNA (PMID 25729387)
- [Oxaliplatin co-treated with Topotecan] results in increased expression of PDP1 mRNA (PMID 25729387)
- [Oxaliplatin co-treated with Topotecan] results in increased expression of PDP2 mRNA (PMID 25729387)
- [Oxaliplatin co-treated with Topotecan] results in decreased expression of PDS5A mRNA (PMID 25729387)
- [Oxaliplatin co-treated with Topotecan] results in decreased expression of PDS5B mRNA (PMID 25729387)
- [Oxaliplatin co-treated with Topotecan] results in decreased expression of PDXP mRNA (PMID 25729387)
- [Oxaliplatin co-treated with Topotecan] results in increased expression of PDZPH1 mRNA (PMID 25729387)
- [Oxaliplatin co-treated with Topotecan] results in increased expression of PEA15A mRNA (PMID 25729387)
- [Oxaliplatin co-treated with Topotecan] results in increased expression of PELO mRNA (PMID 25729387)
- [Oxaliplatin co-treated with Topotecan] results in increased expression of PENK mRNA (PMID 25729387)
- [Oxaliplatin co-treated with Topotecan] results in decreased expression of PFAS mRNA (PMID 25729387)
- [Oxaliplatin co-treated with Topotecan] results in decreased expression of PFKL mRNA (PMID 25729387)
- [Oxaliplatin co-treated with Topotecan] results in decreased expression of PFKM mRNA (PMID 25729387)
- [Oxaliplatin co-treated with Topotecan] results in increased expression of PFN2 mRNA (PMID 25729387)
- [Oxaliplatin co-treated with Topotecan] results in decreased expression of PGM2L1 mRNA (PMID 25729387)
- [Oxaliplatin co-treated with Topotecan] results in increased expression of PGRMC1 mRNA (PMID 25729387)
- [Oxaliplatin co-treated with Topotecan] results in decreased expression of PHETA2 mRNA (PMID 25729387)
- [Oxaliplatin co-treated with Topotecan] results in increased expression of PHEX mRNA (PMID 25729387)
- [Oxaliplatin co-treated with Topotecan] results in decreased expression of PHF12 mRNA (PMID 25729387)
- [Oxaliplatin co-treated with Topotecan] results in decreased expression of PHF14 mRNA (PMID 25729387)
- [Oxaliplatin co-treated with Topotecan] results in decreased expression of PHF2 mRNA (PMID 25729387)
- [Oxaliplatin co-treated with Topotecan] results in decreased expression of PHF20 mRNA (PMID 25729387)
- [Oxaliplatin co-treated with Topotecan] results in decreased expression of PHF21A mRNA (PMID 25729387)
- [Oxaliplatin co-treated with Topotecan] results in increased expression of PHF7 mRNA (PMID 25729387)
- [Oxaliplatin co-treated with Topotecan] results in decreased expression of PHIP mRNA (PMID 25729387)
- [Oxaliplatin co-treated with Topotecan] results in decreased expression of PHKA2 mRNA (PMID 25729387)
- [Topotecan co-treated with Oxaliplatin] results in increased expression of PHLDA3 mRNA (PMID 25729387)
- [Oxaliplatin co-treated with Topotecan] results in decreased expression of PHYH mRNA (PMID 25729387)
- [Oxaliplatin co-treated with Topotecan] results in decreased expression of PI4K2B mRNA (PMID 25729387)
- [Oxaliplatin co-treated with Topotecan] results in decreased expression of PIAS1 mRNA (PMID 25729387)
- [Oxaliplatin co-treated with Topotecan] results in increased expression of PIAS3 mRNA (PMID 25729387)
- [Oxaliplatin co-treated with Topotecan] results in decreased expression of PICALM mRNA (PMID 25729387)
- [Oxaliplatin co-treated with Topotecan] results in decreased expression of PIGQ mRNA (PMID 25729387)
- [Topotecan co-treated with Oxaliplatin] results in decreased expression of PIGQ mRNA (PMID 25729387)
- [Oxaliplatin co-treated with Topotecan] results in decreased expression of PIH1D1 mRNA (PMID 25729387)
- [Oxaliplatin co-treated with Topotecan] results in decreased expression of PIK3AP1 mRNA (PMID 25729387)
- [Oxaliplatin co-treated with Topotecan] results in increased expression of PIK3C2A mRNA (PMID 25729387)
- [Oxaliplatin co-treated with Topotecan] results in increased expression of PIK3C2B mRNA (PMID 25729387)
- [Oxaliplatin co-treated with Topotecan] results in decreased expression of PIK3C3 mRNA (PMID 25729387)
- [Oxaliplatin co-treated with Topotecan] results in decreased expression of PIK3R6 mRNA (PMID 25729387)
- [Oxaliplatin co-treated with Topotecan] results in increased expression of PILRA mRNA (PMID 25729387)
- [Oxaliplatin co-treated with Topotecan] results in increased expression of PILRB2L4 mRNA (PMID 25729387)
- [Oxaliplatin co-treated with Topotecan] results in increased expression of PIM2 mRNA (PMID 25729387)
- [Oxaliplatin co-treated with Topotecan] results in decreased expression of PIMREG mRNA (PMID 25729387)
- [Oxaliplatin co-treated with Topotecan] results in increased expression of PIP4P2 mRNA (PMID 25729387)
- [Oxaliplatin co-treated with Topotecan] results in decreased expression of PIP5K1B mRNA (PMID 25729387)
- [Oxaliplatin co-treated with Topotecan] results in decreased expression of PIR mRNA (PMID 25729387)
- [Oxaliplatin co-treated with Topotecan] results in increased expression of PIRA12 mRNA (PMID 25729387)
- [Oxaliplatin co-treated with Topotecan] results in decreased expression of PKIB mRNA (PMID 25729387)
- [Oxaliplatin co-treated with Topotecan] results in decreased expression of PKLR mRNA (PMID 25729387)
- [Oxaliplatin co-treated with Topotecan] results in decreased expression of PKN2 mRNA (PMID 25729387)
- [Oxaliplatin co-treated with Topotecan] results in decreased expression of PKP4 mRNA (PMID 25729387)
- [Oxaliplatin co-treated with Topotecan] results in increased expression of PLA1A mRNA (PMID 25729387)
- [Oxaliplatin co-treated with Topotecan] results in decreased expression of PLA2G4A mRNA (PMID 25729387)
- [Oxaliplatin co-treated with Topotecan] results in increased expression of PLAAT3 mRNA (PMID 25729387)
- [Oxaliplatin co-treated with Topotecan] results in increased expression of PLAC9 mRNA (PMID 25729387)
- [Oxaliplatin co-treated with Topotecan] results in increased expression of PLAGL1 mRNA (PMID 25729387)
- [Oxaliplatin co-treated with Topotecan] results in increased expression of PLAT mRNA (PMID 25729387)
- [Oxaliplatin co-treated with Topotecan] results in increased expression of PLAU mRNA (PMID 25729387)
- [Oxaliplatin co-treated with Topotecan] results in increased expression of PLAUR mRNA (PMID 25729387)
- [Oxaliplatin co-treated with Topotecan] results in decreased expression of PLCB1 mRNA (PMID 25729387)
- [Oxaliplatin co-treated with Topotecan] results in decreased expression of PLCB4 mRNA (PMID 25729387)
- [Oxaliplatin co-treated with Topotecan] results in decreased expression of PLCG2 mRNA (PMID 25729387)
- [Oxaliplatin co-treated with Topotecan] results in decreased expression of PLCL2 mRNA (PMID 25729387)
- [Oxaliplatin co-treated with Topotecan] results in decreased expression of PLD1 mRNA (PMID 25729387)
- [Oxaliplatin co-treated with Topotecan] results in decreased expression of PLD4 mRNA (PMID 25729387)
- [Oxaliplatin co-treated with Topotecan] results in decreased expression of PLEK2 mRNA (PMID 25729387)
- [Oxaliplatin co-treated with Topotecan] results in increased expression of PLEKHB2 mRNA (PMID 25729387)
- [Oxaliplatin co-treated with Topotecan] results in increased expression of PLIN2 mRNA (PMID 25729387)
- [Oxaliplatin co-treated with Topotecan] results in decreased expression of PLK1 mRNA (PMID 25729387)
- [Oxaliplatin co-treated with Topotecan] results in increased expression of PLK2 mRNA (PMID 25729387)
- [Oxaliplatin co-treated with Topotecan] results in decreased expression of PLK4 mRNA (PMID 25729387)
- [Oxaliplatin co-treated with Topotecan] results in increased expression of PLN mRNA (PMID 25729387)
- [Oxaliplatin co-treated with Topotecan] results in increased expression of PLOD2 mRNA (PMID 25729387)
- [Oxaliplatin co-treated with Topotecan] results in increased expression of PLP1 mRNA (PMID 25729387)
- [Oxaliplatin co-treated with Topotecan] results in increased expression of PLPP3 mRNA (PMID 25729387)
- [Oxaliplatin co-treated with Topotecan] results in increased expression of PLS3 mRNA (PMID 25729387)
- [Oxaliplatin co-treated with Topotecan] results in increased expression of PLSCR2 mRNA (PMID 25729387)
- [Oxaliplatin co-treated with Topotecan] results in increased expression of PLVAP mRNA (PMID 25729387)
- [Oxaliplatin co-treated with Topotecan] results in decreased expression of PLXDC2 mRNA (PMID 25729387)
- [Oxaliplatin co-treated with Topotecan] results in increased expression of PMEPA1 mRNA (PMID 25729387)
- [Oxaliplatin co-treated with Topotecan] results in decreased expression of PMF1 mRNA (PMID 25729387)
- [Oxaliplatin co-treated with Topotecan] results in decreased expression of PMM1 mRNA (PMID 25729387)
- [Oxaliplatin co-treated with Topotecan] results in increased expression of PMP22 mRNA (PMID 25729387)
- [Oxaliplatin co-treated with Topotecan] results in decreased expression of PMS1 mRNA (PMID 25729387)
- [Oxaliplatin co-treated with Topotecan] results in decreased expression of POC1A mRNA (PMID 25729387)
- [Oxaliplatin co-treated with Topotecan] results in decreased expression of POC1B mRNA (PMID 25729387)
- [Oxaliplatin co-treated with Topotecan] results in increased expression of PODNL1 mRNA (PMID 25729387)
- [Oxaliplatin co-treated with Topotecan] results in decreased expression of POLA1 mRNA (PMID 25729387)
- [Oxaliplatin co-treated with Topotecan] results in decreased expression of POLA2 mRNA (PMID 25729387)
- [Oxaliplatin co-treated with Topotecan] results in decreased expression of POLD3 mRNA (PMID 25729387)
- [Oxaliplatin co-treated with Topotecan] results in decreased expression of POLE mRNA (PMID 25729387)
- [Oxaliplatin co-treated with Topotecan] results in decreased expression of POLE2 mRNA (PMID 25729387)
- [Oxaliplatin co-treated with Topotecan] results in increased expression of POLG2 mRNA (PMID 25729387)
- [Oxaliplatin co-treated with Topotecan] results in decreased expression of POLH mRNA (PMID 25729387)
- [Oxaliplatin co-treated with Topotecan] results in decreased expression of POLR2B mRNA (PMID 25729387)
- [Oxaliplatin co-treated with Topotecan] results in decreased expression of POP4 mRNA (PMID 25729387)
- [Oxaliplatin co-treated with Topotecan] results in decreased expression of POP7 mRNA (PMID 25729387)
- [Oxaliplatin co-treated with Topotecan] results in increased expression of POPDC2 mRNA (PMID 25729387)
- [Oxaliplatin co-treated with Topotecan] results in increased expression of POSTN mRNA (PMID 25729387)
- [Oxaliplatin co-treated with Topotecan] results in decreased expression of POT1 mRNA (PMID 25729387)
- [Oxaliplatin co-treated with Topotecan] results in decreased expression of POU2AF1 mRNA (PMID 25729387)
- [Oxaliplatin co-treated with Topotecan] results in decreased expression of PPA2 mRNA (PMID 25729387)
- [Oxaliplatin co-treated with Topotecan] results in increased expression of PPAP2A mRNA (PMID 25729387)
- [Oxaliplatin co-treated with Topotecan] results in decreased expression of PPARG mRNA (PMID 25729387)
- [Oxaliplatin co-treated with Topotecan] results in decreased expression of PPAT mRNA (PMID 25729387)
- [Oxaliplatin co-treated with Topotecan] results in decreased expression of PPFIBP1 mRNA (PMID 25729387)
- [Oxaliplatin co-treated with Topotecan] results in increased expression of PPFIBP2 mRNA (PMID 25729387)
- [Oxaliplatin co-treated with Topotecan] results in increased expression of PPIC mRNA (PMID 25729387)
- [Oxaliplatin co-treated with Topotecan] results in decreased expression of PPID mRNA (PMID 25729387)
- [Oxaliplatin co-treated with Topotecan] results in decreased expression of PPIL3 mRNA (PMID 25729387)
- [Oxaliplatin co-treated with Topotecan] results in decreased expression of PPM1A mRNA (PMID 25729387)
- [Oxaliplatin co-treated with Topotecan] results in decreased expression of PPM1D mRNA (PMID 25729387)
- [Oxaliplatin co-treated with Topotecan] results in decreased expression of PPM1L mRNA (PMID 25729387)
- [Oxaliplatin co-treated with Topotecan] results in decreased expression of PPOX mRNA (PMID 25729387)
- [Topotecan co-treated with Oxaliplatin] results in decreased expression of PPOX mRNA (PMID 25729387)
- [Oxaliplatin co-treated with Topotecan] results in decreased expression of PPP1R12A mRNA (PMID 25729387)
- [Oxaliplatin co-treated with Topotecan] results in decreased expression of PPP1R15A mRNA (PMID 25729387)
- [Oxaliplatin co-treated with Topotecan] results in decreased expression of PPP1R21 mRNA (PMID 25729387)
- [Oxaliplatin co-treated with Topotecan] results in decreased expression of PPP1R35 mRNA (PMID 25729387)
- [Oxaliplatin co-treated with Topotecan] results in increased expression of PPP1R3B mRNA (PMID 25729387)
- [Oxaliplatin co-treated with Topotecan] results in decreased expression of PPP2R5E mRNA (PMID 25729387)
- [Oxaliplatin co-treated with Topotecan] results in decreased expression of PPP3CA mRNA (PMID 25729387)
- [Oxaliplatin co-treated with Topotecan] results in decreased expression of PPP3CB mRNA (PMID 25729387)
- [Oxaliplatin co-treated with Topotecan] results in decreased expression of PRC1 mRNA (PMID 25729387)
- [Oxaliplatin co-treated with Topotecan] results in increased expression of PRDM5 mRNA (PMID 25729387)
- [Oxaliplatin co-treated with Topotecan] results in decreased expression of PRDX3 mRNA (PMID 25729387)
- [Oxaliplatin co-treated with Topotecan] results in decreased expression of PRDX4 mRNA (PMID 25729387)
- [Oxaliplatin co-treated with Topotecan] results in decreased expression of PREX1 mRNA (PMID 25729387)
